Curated chemical-gene interactions, Comparative Toxicogenomics Database
Organism: Homo sapiens

The compound results in decreased activity of protein:
- HSD3B1 (PMID 36965607)
- TGFB1 (PMID 31652400)

The compound results in increased expression of mRNA:
- MT1G (PMID 32870474)

Effects on cell and tissue processes:
- the compound results in decreased canonical Wnt signaling pathway, in HEK293 Cells (PMID 31652400)
- the compound results in decreased cellular metabolic process, in Dopaminergic Neurons, Cell Line, Transformed (PMID 32870474)
- the compound results in decreased cellular metabolic process, in Neurons, Cell Line, Tumor (PMID 32870474)
- the compound results in decreased cellular metabolic process, in Neural Stem Cells (PMID 32870474)
- the compound results in decreased neuron projection extension, in Cerebral Cortex, Neurons (PMID 31652400)

Compound: ferbam (MeSH C011251)
